YEATS4: innate immunity interactions
Curated in InnateDB. Organism: Homo sapiens.

- BRD4 interacts with YEATS4 (physical association; YEATS4 dna). chromatin immunoprecipitation assay, epithelial cell, prostate cancer cell line, PMID 27223260
- ERG interacts with YEATS4 (physical association; YEATS4 dna). chromatin immunoprecipitation assay, epithelial cell, prostate cancer cell line, PMID 27223260
- YEATS4 physically interacts with DMAP1 (physical interaction). tandem affinity purification, epithelial cell, cervical cancer cell line, PMID 14966270
- YEATS4 physically interacts with KAT5 (physical interaction). tandem affinity purification, epithelial cell, cervical cancer cell line, PMID 14966270